UDP-β-L-rhamnose biosynthesis

Organisms with evidence: Arabidopsis thaliana col, Botrytis cinerea, Magnaporthe oryzae
Source: MetaCyc

Steps:
1. UDP-α-D-glucose => H2O + UDP-4-dehydro-6-deoxy-α-D-glucose (EC 4.2.1.76; UDP-GLUCOSE-46-DEHYDRATASE-RXN)
   enzyme: UDP-glucose 4,6-dehydratase [Magnaporthe oryzae], encoded by JF740056 (PoMZ_08460); cofactors: NAD+; inhibited by UDP, UTP, UDP-β-L-rhamnose
   enzyme: UDP-glucose 4,6-dehydratase [Arabidopsis thaliana], encoded by RHM3 (At3g14790), RHM2 (At1g53500)
   enzyme: UDP-glucose 4,6-dehydratase [Arabidopsis thaliana], encoded by RHM1 (At1g78570); inhibited by UDP-α-D-xylose, UDP-β-L-rhamnose
2. UDP-4-dehydro-6-deoxy-α-D-glucose <=> UDP-4-dehydro-β-L-rhamnose (EC 5.1.3.-; RXN-18332)
   enzyme: UDP-4-dehydro-6-deoxy-α-D-glucose 3,5-epimerase [Arabidopsis thaliana], encoded by RHM3 (At3g14790), RHM2 (At1g53500), RHM1 (At1g78570)
3. UDP-4-dehydro-β-L-rhamnose + NADPH + H+ => UDP-β-L-rhamnose + NADP+ (EC 1.1.1.-; RXN-10740)
   enzyme: UDP4-dehydro-β-L-rhamnose 4-reductase [Arabidopsis thaliana], encoded by RHM2 (At1g53500), RHM1 (At1g78570), RHM3 (At3g14790)

Genes (4): JF740056, RHM3, RHM1, RHM2

Identifier: PWY-3261
Synonyms: UDP-β-L-rhamnose biosynthesis; UDP-L-rhamnose biosynthesis
Pathway class: UDP-sugar Biosynthesis
Part of: UDP-sugars interconversion
Expected taxonomic range: Fungi; Viridiplantae
References: PMID 13864832, 1939145, 16766693, 22102281, 12423948, 19496815, 11554483, 15020741

Summary:
General Background

L-Rhamnose is a component of the plant cell wall pectic polysaccharides rhamnogalacturonan I and rhamnogalacturonan II and is also present in diverse secondary metabolites including anthocyanins, flavonoids and triterpenoids. Rhamnosyl transferases have been shown to utilize UDP-β-L-rhamnose as the donor substrate [PMID 1939145, 15020741], although in mung bean (Vigna radiata), both dTDP-β-L-Rhamnose and UDP-β-L-rhamnose were reported to act as sugar donors for the rhamnosylation of flavonoids [PMID 13864832]. In general UDP-D-glucose is used in plants rather than dTDP-D-glucose as a precursor in the de novo synthesis of L-rhamnose.

L-Rhamnose residues have also been reported to be present in fungal glycoproteins, exopolysaccharides, and the cell wall, although their physiological role remains to be fully elucidated [PMID 22102281, 19496815, 12423948]. Genes encoding a UDP-glucose 4,6-dehydratase, and a bifunctional UDP-L-rhamnose synthase with 3,5-epimerase/-4-reductase activities have been identified in the fungal plant pathogens Magnaporthe oryzae (referred to in [PMID 22102281] as "Magnaporthe grisea (Magnaporthe oryzae)") and Botrytis cinerea [PMID 22102281].

About This Pathway

Although the biosynthesis of UDP-L-rhamnose from UDP-D-glucose in Arabidopsis is thought to occur in one step through trifunctional enzymes (see reaction UDP-α-D-glucose + NADPH + H+ = UDP-β-L-rhamnose + NADP+ + H2O) [PMID 11554483], a second route has been postulated which presumes two enzymatic steps: first the conversion of UDP-D-glucose into UDP-4-keto-6-deoxy-L-mannose via an unidentified UDP-D-glucose-4,6-dehydratase followed by a final conversion to UDP-L-rhamnose via NRS/ER, an enzyme which has been shown to be able to catalyse in vitro the conversion of UDP-4-keto-6-deoxy-L-mannose into UDP-L-rhamnose [PMID 15020741]. To date RHM1 (a paralog of MUM4 which has been postulated to have the trifunctional activity mention hereabove) has been shown to possess a dehydratase domain that can catalyze the conversion of UDP-D-glucose into the reaction intermediate UDP-4-dehydro-6-deoxy-D-glucose; the enzyme could not however be fully expressed in Escherichia coli [PMID 16766693].
